A drug group

[Class]
  Blood modifier agent
  DG01950  Antithrombotic agent
  DG01707  Fibrinolytic

This drug group is Urokinase-type plasminogen activator.
KEGG drug group DG01701

[Members]
  Urokinase
  D03341  Urokinase (JP19/USAN/INN)  <JP>
  D06270  Urokinase alfa (USAN/INN)
  D09206  Saruplase (INN)
  Nasaruplase
  D03324  Nasaruplase (cell culture) (JAN)
  D05123  Nasaruplase beta (USAN/INN)
